Target: RNF139
Organism: Homo sapiens
Identifier: Q8WU17
Protein name: E3 ubiquitin-protein ligase RNF139

Regulation collected from pathway and interaction resources:
- BIRC6+RPS27A complex activates RNF139 [SIGNOR; PMID 34199813]
- BIRC6+UBA52 complex activates RNF139 [SIGNOR; PMID 34199813]
- BIRC6+UBB complex activates RNF139 [SIGNOR; PMID 34199813]
- BIRC6+UBC complex activates RNF139 [SIGNOR; PMID 34199813]
- RPS27A+UBE2A complex activates RNF139 [SIGNOR; PMID 34199813]
- RPS27A+UBE2B complex activates RNF139 [SIGNOR; PMID 34199813]
- RPS27A+UBE2C complex activates RNF139 [SIGNOR; PMID 34199813]
- RPS27A+UBE2D1 complex activates RNF139 [SIGNOR; PMID 34199813]
- RPS27A+UBE2D2 complex activates RNF139 [SIGNOR; PMID 34199813]
- RPS27A+UBE2D3 complex activates RNF139 [SIGNOR; PMID 34199813]
- RPS27A+UBE2D4 complex activates RNF139 [SIGNOR; PMID 34199813]
- RPS27A+UBE2E1 complex activates RNF139 [SIGNOR; PMID 34199813]
- RPS27A+UBE2E2 complex activates RNF139 [SIGNOR; PMID 34199813]
- RPS27A+UBE2E3 complex activates RNF139 [SIGNOR; PMID 34199813]
- RPS27A+UBE2G1 complex activates RNF139 [SIGNOR; PMID 34199813]
- RPS27A+UBE2G2 complex activates RNF139 [SIGNOR; PMID 34199813]
- RPS27A+UBE2H complex activates RNF139 [SIGNOR; PMID 34199813]
- RPS27A+UBE2I complex activates RNF139 [SIGNOR; PMID 34199813]
- RPS27A+UBE2J1 complex activates RNF139 [SIGNOR; PMID 34199813]
- RPS27A+UBE2J2 complex activates RNF139 [SIGNOR; PMID 34199813]
- RPS27A+UBE2K complex activates RNF139 [SIGNOR; PMID 34199813]
- RPS27A+UBE2L3 complex activates RNF139 [SIGNOR; PMID 34199813]
- RPS27A+UBE2L5 complex activates RNF139 [SIGNOR; PMID 34199813]
- RPS27A+UBE2L6 complex activates RNF139 [SIGNOR; PMID 34199813]
- RPS27A+UBE2M complex activates RNF139 [SIGNOR; PMID 34199813]
- RPS27A+UBE2N complex activates RNF139 [SIGNOR; PMID 34199813]
- RPS27A+UBE2NL complex activates RNF139 [SIGNOR; PMID 34199813]
- RPS27A+UBE2Q1 complex activates RNF139 [SIGNOR; PMID 34199813]
- RPS27A+UBE2Q2 complex activates RNF139 [SIGNOR; PMID 34199813]
- RPS27A+UBE2R2 complex activates RNF139 [SIGNOR; PMID 34199813]
- RPS27A+UBE2S complex activates RNF139 [SIGNOR; PMID 34199813]
- RPS27A+UBE2T complex activates RNF139 [SIGNOR; PMID 34199813]
- RPS27A+UBE2U complex activates RNF139 [SIGNOR; PMID 34199813]
- RPS27A+UBE2V1 complex activates RNF139 [SIGNOR; PMID 34199813]
- RPS27A+UBE2V2 complex activates RNF139 [SIGNOR; PMID 34199813]
- RPS27A+UBE2W complex activates RNF139 [SIGNOR; PMID 34199813]
- RPS27A+UBE2Z complex activates RNF139 [SIGNOR; PMID 34199813]
- UBA52+UBE2A complex activates RNF139 [SIGNOR; PMID 34199813]
- UBA52+UBE2B complex activates RNF139 [SIGNOR; PMID 34199813]
- UBA52+UBE2C complex activates RNF139 [SIGNOR; PMID 34199813]
- UBA52+UBE2D1 complex activates RNF139 [SIGNOR; PMID 34199813]
- UBA52+UBE2D2 complex activates RNF139 [SIGNOR; PMID 34199813]
- UBA52+UBE2D3 complex activates RNF139 [SIGNOR; PMID 34199813]
- UBA52+UBE2D4 complex activates RNF139 [SIGNOR; PMID 34199813]
- UBA52+UBE2E1 complex activates RNF139 [SIGNOR; PMID 34199813]
- UBA52+UBE2E2 complex activates RNF139 [SIGNOR; PMID 34199813]
- UBA52+UBE2E3 complex activates RNF139 [SIGNOR; PMID 34199813]
- UBA52+UBE2G1 complex activates RNF139 [SIGNOR; PMID 34199813]
- UBA52+UBE2G2 complex activates RNF139 [SIGNOR; PMID 34199813]
- UBA52+UBE2H complex activates RNF139 [SIGNOR; PMID 34199813]
- UBA52+UBE2I complex activates RNF139 [SIGNOR; PMID 34199813]
- UBA52+UBE2J1 complex activates RNF139 [SIGNOR; PMID 34199813]
- UBA52+UBE2J2 complex activates RNF139 [SIGNOR; PMID 34199813]
- UBA52+UBE2K complex activates RNF139 [SIGNOR; PMID 34199813]
- UBA52+UBE2L3 complex activates RNF139 [SIGNOR; PMID 34199813]
- UBA52+UBE2L5 complex activates RNF139 [SIGNOR; PMID 34199813]
- UBA52+UBE2L6 complex activates RNF139 [SIGNOR; PMID 34199813]
- UBA52+UBE2M complex activates RNF139 [SIGNOR; PMID 34199813]
- UBA52+UBE2N complex activates RNF139 [SIGNOR; PMID 34199813]
- UBA52+UBE2NL complex activates RNF139 [SIGNOR; PMID 34199813]
- UBA52+UBE2Q1 complex activates RNF139 [SIGNOR; PMID 34199813]
- UBA52+UBE2Q2 complex activates RNF139 [SIGNOR; PMID 34199813]
- UBA52+UBE2R2 complex activates RNF139 [SIGNOR; PMID 34199813]
- UBA52+UBE2S complex activates RNF139 [SIGNOR; PMID 34199813]
- UBA52+UBE2T complex activates RNF139 [SIGNOR; PMID 34199813]
- UBA52+UBE2U complex activates RNF139 [SIGNOR; PMID 34199813]
- UBA52+UBE2V1 complex activates RNF139 [SIGNOR; PMID 34199813]
- UBA52+UBE2V2 complex activates RNF139 [SIGNOR; PMID 34199813]
- UBA52+UBE2W complex activates RNF139 [SIGNOR; PMID 34199813]
- UBA52+UBE2Z complex activates RNF139 [SIGNOR; PMID 34199813]
- UBB+UBE2A complex activates RNF139 [SIGNOR; PMID 34199813]
- UBB+UBE2B complex activates RNF139 [SIGNOR; PMID 34199813]
- UBB+UBE2C complex activates RNF139 [SIGNOR; PMID 34199813]
- UBB+UBE2D1 complex activates RNF139 [SIGNOR; PMID 34199813]
- UBB+UBE2D2 complex activates RNF139 [SIGNOR; PMID 34199813]
- UBB+UBE2D3 complex activates RNF139 [SIGNOR; PMID 34199813]
- UBB+UBE2D4 complex activates RNF139 [SIGNOR; PMID 34199813]
- UBB+UBE2E1 complex activates RNF139 [SIGNOR; PMID 34199813]
- UBB+UBE2E2 complex activates RNF139 [SIGNOR; PMID 34199813]
- UBB+UBE2E3 complex activates RNF139 [SIGNOR; PMID 34199813]
- UBB+UBE2G1 complex activates RNF139 [SIGNOR; PMID 34199813]
- UBB+UBE2G2 complex activates RNF139 [SIGNOR; PMID 34199813]
- UBB+UBE2H complex activates RNF139 [SIGNOR; PMID 34199813]
- UBB+UBE2I complex activates RNF139 [SIGNOR; PMID 34199813]
- UBB+UBE2J1 complex activates RNF139 [SIGNOR; PMID 34199813]
- UBB+UBE2J2 complex activates RNF139 [SIGNOR; PMID 34199813]
- UBB+UBE2K complex activates RNF139 [SIGNOR; PMID 34199813]
- UBB+UBE2L3 complex activates RNF139 [SIGNOR; PMID 34199813]
- UBB+UBE2L5 complex activates RNF139 [SIGNOR; PMID 34199813]
- UBB+UBE2L6 complex activates RNF139 [SIGNOR; PMID 34199813]
- UBB+UBE2M complex activates RNF139 [SIGNOR; PMID 34199813]
- UBB+UBE2N complex activates RNF139 [SIGNOR; PMID 34199813]
- UBB+UBE2NL complex activates RNF139 [SIGNOR; PMID 34199813]
- UBB+UBE2Q1 complex activates RNF139 [SIGNOR; PMID 34199813]
- UBB+UBE2Q2 complex activates RNF139 [SIGNOR; PMID 34199813]
- UBB+UBE2R2 complex activates RNF139 [SIGNOR; PMID 34199813]
- UBB+UBE2S complex activates RNF139 [SIGNOR; PMID 34199813]
- UBB+UBE2T complex activates RNF139 [SIGNOR; PMID 34199813]
- UBB+UBE2U complex activates RNF139 [SIGNOR; PMID 34199813]
- UBB+UBE2V1 complex activates RNF139 [SIGNOR; PMID 34199813]
- UBB+UBE2V2 complex activates RNF139 [SIGNOR; PMID 34199813]
- UBB+UBE2W complex activates RNF139 [SIGNOR; PMID 34199813]
- UBB+UBE2Z complex activates RNF139 [SIGNOR; PMID 34199813]
- UBC+UBE2A complex activates RNF139 [SIGNOR; PMID 34199813]
- UBC+UBE2B complex activates RNF139 [SIGNOR; PMID 34199813]
- UBC+UBE2C complex activates RNF139 [SIGNOR; PMID 34199813]
- UBC+UBE2D1 complex activates RNF139 [SIGNOR; PMID 34199813]
- UBC+UBE2D2 complex activates RNF139 [SIGNOR; PMID 34199813]
- UBC+UBE2D3 complex activates RNF139 [SIGNOR; PMID 34199813]
- UBC+UBE2D4 complex activates RNF139 [SIGNOR; PMID 34199813]
- UBC+UBE2E1 complex activates RNF139 [SIGNOR; PMID 34199813]
- UBC+UBE2E2 complex activates RNF139 [SIGNOR; PMID 34199813]
- UBC+UBE2E3 complex activates RNF139 [SIGNOR; PMID 34199813]
- UBC+UBE2G1 complex activates RNF139 [SIGNOR; PMID 34199813]
- UBC+UBE2G2 complex activates RNF139 [SIGNOR; PMID 34199813]
- UBC+UBE2H complex activates RNF139 [SIGNOR; PMID 34199813]
- UBC+UBE2I complex activates RNF139 [SIGNOR; PMID 34199813]
- UBC+UBE2J1 complex activates RNF139 [SIGNOR; PMID 34199813]
- UBC+UBE2J2 complex activates RNF139 [SIGNOR; PMID 34199813]
- UBC+UBE2K complex activates RNF139 [SIGNOR; PMID 34199813]
- UBC+UBE2L3 complex activates RNF139 [SIGNOR; PMID 34199813]
- UBC+UBE2L5 complex activates RNF139 [SIGNOR; PMID 34199813]
- UBC+UBE2L6 complex activates RNF139 [SIGNOR; PMID 34199813]
- UBC+UBE2M complex activates RNF139 [SIGNOR; PMID 34199813]
- UBC+UBE2N complex activates RNF139 [SIGNOR; PMID 34199813]
- UBC+UBE2NL complex activates RNF139 [SIGNOR; PMID 34199813]
- UBC+UBE2Q1 complex activates RNF139 [SIGNOR; PMID 34199813]
- UBC+UBE2Q2 complex activates RNF139 [SIGNOR; PMID 34199813]
- UBC+UBE2R2 complex activates RNF139 [SIGNOR; PMID 34199813]
- UBC+UBE2S complex activates RNF139 [SIGNOR; PMID 34199813]
- UBC+UBE2T complex activates RNF139 [SIGNOR; PMID 34199813]
- UBC+UBE2U complex activates RNF139 [SIGNOR; PMID 34199813]
- UBC+UBE2V1 complex activates RNF139 [SIGNOR; PMID 34199813]
- UBC+UBE2V2 complex activates RNF139 [SIGNOR; PMID 34199813]
- UBC+UBE2W complex activates RNF139 [SIGNOR; PMID 34199813]
- UBC+UBE2Z complex activates RNF139 [SIGNOR; PMID 34199813]
- Binding partners, no direction known: COPS5 [HPRD, SPIKE; PMID 12032852, 16713569]

Intercellular roles and location: intracellular, transmembrane